CREB3: pathway-derived functional interactions
Reactome functional interaction network. Organism: Homo sapiens.

CREB3 is acted on by [catalysis] MBTPS1, MBTPS2.
CREB3 is acted on by [expression control] EBF1, SP2.
CREB3 is functionally linked, without direction, to [same complex, shared input] CREBRF.
CREB3 is functionally linked, without direction, to [same complex] DCSTAMP.